MNXR152078: UDPglucose:scopoletin O-beta-D-glucosyltransferase

Reaction: UDP + H(+) + scopolin = UDP-alpha-D-glucose + scopoletin
Mass and charge balanced.
Compounds:
- UDP (MNXM1102128; chebi:58223), C9H11N2O12P2, charge -3, SMILES O=C1C=CN([C@@H]2O[C@H](COP(=O)([O-])OP(=O)([O-])[O-])[C@@H](O)[C@H]2O)C(=O)N1
- H(+) (MNXM1; mnx:PROTON), H, charge 1, SMILES [H+]
- scopolin (MNXM4822; chebi:16065), C16H18O9, charge 0, SMILES COC1=C(O[C@@H]2O[C@H](CO)[C@@H](O)[C@H](O)[C@H]2O)C=C2OC(=O)C=CC2=C1
- UDP-alpha-D-glucose (MNXM1364019; chebi:58885), C15H22N2O17P2, charge -2, SMILES O=C1C=CN([C@@H]2O[C@H](COP(=O)([O-])OP(=O)([O-])O[C@H]3O[C@H](CO)[C@@H](O)[C@H](O)[C@H]3O)[C@@H](O)[C@H]2O)C(=O)N1
- scopoletin (MNXM3357; chebi:17488), C10H8O4, charge 0, SMILES COC1=C(O)C=C2OC(=O)C=CC2=C1
EC numbers: 2.4.1.128 (scopoletin glucosyltransferase)

The same reaction in each source database:
- KEGG R03594 (UDPglucose:scopoletin O-beta-D-glucosyltransferase): UDP-glucose + Scopoletin <=> UDP + Scopolin
- MetaCyc SCOPOLETIN-GLUCOSYLTRANSFERASE-RXN: UDP-alpha-D-glucose + scopoletin => H+ + scopolin + UDP
- Rhea 20453: scopoletin + UDP-alpha-D-glucose = scopolin + UDP + H(+)
- ModelSEED rxn02568 (UDPglucose:scopoletin O-beta-D-glucosyltransferase; R03594; SGTase; UDP-glucose:scopoletin O-beta-D-glucosyltransferase; UDP-glucose:scopoletin glucosyltransferase; scopoletin glucosyltransferase; uridine diphosphoglucose-scopoletin glucosyltransferase): UDP-glucose + Scopoletin = UDP + Scopolin
- ModelSEED rxn27101 (uridine diphosphoglucose-scopoletin glucosyltransferase; SCOPOLETIN-GLUCOSYLTRANSFERASE-RXN.c; SGTase; UDP-glucose:scopoletin O-beta-D-glucosyltransferase; UDP-glucose:scopoletin glucosyltransferase; scopoletin glucosyltransferase): Scopoletin + UDP-GLUCOSE = UDP + Scopolin
